Retinoic acid receptor antagonism during neurodevelopment leading to impaired learning and memory
Adverse outcome pathway 533, AOP-Wiki. Short name: RAR antagonism during neurodevelopment leading to impaired learning and memory

Events in order:
1. Molecular initiating event: Antagonism, Retinoic acid receptors [molecular level]
2. Key event: Altered, Gene Expression [molecular level]
3. Key event: Decrease of GABAergic interneurons [cellular level]
4. Key event: Decrease of synaptogenesis [cellular level]
5. Key event: Decrease of neuronal network function [organ level]
6. Adverse outcome: Impairment, Learning and memory [individual level]

Regulatory relevance (Impairment, Learning and memory):
A prime example of impairments in learning and memory as the adverse outcome for regulatory action is developmental lead exposure and IQ function in children (Bellinger, 2012). Most methods are well established in the published literature and many have been engaged to evaluate the effects of developmental thyroid disruption. The US EPA and OECD Developmental Neurotoxicity (DNT) Guidelines (OCSPP 870.6300 or OECD TG 426) as well as OECD TG 443 (OECD, 2018) both require testing of learning and memory (USEPA, 1998; OECD, 2007) advising to use the following tests passive avoidance, delayed-matching-to-position for the adult rat and for the infant rat, olfactory conditioning, Morris water maze, Biel or Cincinnati maze, radial arm maze, T-maze, and acquisition and retention of schedule-controlled behavior. These DNT Guidelines have been deemed valid to identify developmental neurotoxicity and adverse neurodevelopmental outcomes (Makris et al., 2009).
Also, in the frame of the OECD GD 43 (2008) on reproductive toxicity, learning and memory testing may have potential to be applied in the context of developmental neurotoxicity studies. However, many of the learning and memory tasks used in guideline studies may not readily detect subtle impairments in cognitive function associated with modest degrees of developmental thyroid disruption (Gilbert et al., 2012).